adenosine kinase
KEGG ortholog K00856
Symbol: ADK, adoK
EC: 2.7.1.20

[Reactions catalysed]
  ATP + Adenosine <=> ADP + AMP (R00185)

[Pathways]
  Purine metabolism (map00230)
  Metabolic pathways (map01100)
  Nucleotide metabolism (map01232)

[Diseases]
  Hypermethioninemia (H00184)

[Functional classification]
  Enzymes > 2. Transferases > 2.7  Transferring phosphorus-containing groups > 2.7.1  Phosphotransferases with an alcohol group as acceptor > 2.7.1.20  adenosine kinase

[Genes in model organisms]
  Homo sapiens (human): ADK
  Mus musculus (house mouse): Adk
  Drosophila melanogaster (fruit fly): Adk2, Adk3, Adk1
  Caenorhabditis elegans (nematode): adk-1
  Saccharomyces cerevisiae (budding yeast): ADO1
  Arabidopsis thaliana (thale cress): ADK1, ADK2
  Rattus norvegicus (rat): Adk
  Danio rerio (zebrafish): adkb, adka
  Schizosaccharomyces pombe (fission yeast): ado1
  Oryza sativa japonica (Japanese rice): 4330032, 4336412
  Mycobacterium tuberculosis H37Rv: adoK

[Cross-references]
  COG: COG0524
  GO: 0004001

[References]
  Long MC et al. Identification and characterization of a unique adenosine kinase from Mycobacterium tuberculosis. J Bacteriol 185:6548-55 (2003) doi:10.1128/JB.185.22.6548-6555.2003
  Pereira LA et al. Methyl recycling activities are co-ordinately regulated during plant development. J Exp Bot 58:1083-98 (2007) doi:10.1093/jxb/erl275
